TNFR2 can modulate TNFR1 signaling
Targeting Regulatory T Cells by Addressing Tumor Necrosis Factor and Its Receptors in Allogeneic Hematopoietic Cell Transplantation and Cancer. Harald Wajant, et al. Front Immunol. 2019;10:2040. PMC6724557, Figure 1

TNFR2 can modulate TNFR1 signaling. TNFR1, activated by soluble TNF (sTNF) or membrane TNF (memTNF), recruits TRAF2 adapter protein trimers enabling transactivation of the TRAF2-associated E3 ligases cIAP1 and cIAP2 and activation of the classical NFκB pathway but also other proinflammatory signaling pathways not indicated here (Left). In addition, in TNFR1 signaling the TRAF2-cIAP1/2 complexes inhibit triggering of cell death by K63 ubiquitination of RIP (Left). TNFR2 activation by memTNF recruits TRAF2-cIAP1/2 complexes, too, and triggers classical NFκB signaling (Right). Due to the higher expression levels of TNFR2 and its ability to trigger TRAF2 degradation, however, TNFR2 activation can result in a substantial depletion of cytosolic TRAF2-cIAP1/2 complexes (Right). This entails enhanced alternative NFκB signaling and sensitizes for TNFR1-induced death signaling. For details see text.

Automatic matches of the figure's words to Homo sapiens gene names (unchecked): TRADD, FADD, TRAF2
